Possible Homo sapiens genes, matched automatically to the figure's text: MDM2, CDK2, PTEN, SIAH1, CTNNB1, CCNG1, MAPK14

Caption: Multiple feedback loops of p53 pathway. Several positive, negative and autoregulatory feedback loops are illustrated. These sixteen genes in p53 pathway are: p53, ARF, MDM2, p21, cdk2, Rb, MAPK14, Wip-1, Siah-1, β-catenin, PTEN, PIP3, AKT2, CCNG1, PP2A, and p73.
Paper: Comparisons of Robustness and Sensitivity between Cancer and Normal Cells by Microarray Data. Liang-Hui Chu, et al. Cancer Inform. 2008;6:165-181. PMC2623309, F1
Pathway figure: Multiple feedback loops of p53 pathway
